Functional roles, each with the reactions it catalyses.

Guanine deaminase (EC 3.5.4.3)
  rxn01225: H2O + H+ + Guanine <=> NH3 + XAN
Xanthine dehydrogenase iron-sulfur subunit (EC 1.17.1.4)
  rxn01297: H2O + NAD + HYXN <=> NADH + H+ + XAN
  rxn01522: H2O + NAD + XAN <=> NADH + H+ + Urate
Xanthine dehydrogenase, FAD binding subunit (EC 1.17.1.4)
  rxn01297: H2O + NAD + HYXN <=> NADH + H+ + XAN
  rxn01522: H2O + NAD + XAN <=> NADH + H+ + Urate
Xanthine dehydrogenase, molybdenum binding subunit (EC 1.17.1.4)
  rxn01297: H2O + NAD + HYXN <=> NADH + H+ + XAN
  rxn01522: H2O + NAD + XAN <=> NADH + H+ + Urate
Xanthine/uracil/thiamine/ascorbate permease family protein
  rxn05201: H+ [outside] + HYXN [outside] <=> H+ [inside] + HYXN [inside]

The SEED subsystem above is CBSS-266117.6.peg.2476.
Class: Clustering-based subsystems